B3galt5, UDP-Gal:betaGlcNAc beta 1,3-galactosyltransferase, polypeptide 5 (Rattus norvegicus)

Lipid-related gene in the LIPID MAPS Proteome Database (LMP013023). Gene ID 288161. UniProt D4AB20.

Alternate names: beta-1,3-galactosyltransferase 5;
Map Location: 11q11
KEGG pathways: Glycosphingolipid biosynthesis - globo series; Glycosphingolipid biosynthesis - lacto and neolacto series; Glycosphingolipid biosynthesis, lacto-series, LacCer => Lc4Cer; Metabolic pathways
GO function: galactosyltransferase activity (IEA)
GO process: protein glycosylation (IEA)
GO component: endoplasmic reticulum (IEA); Golgi apparatus (IEA); integral component of membrane (IEA)
Domains: Glycosyl transferase, family 31; Nucleotide-diphospho-sugar transferases